Rhomboid protease GlpG (glpG, b3424, UniProt P09391)

Organism: Escherichia coli K-12 MG1655
EC: 3.4.21.105
General function: proteolysis
Specific function: Rhomboid-type serine protease that catalyzes intramembrane proteolysis.

Gene Ontology
Function: endopeptidase activity; integral component of plasma membrane; protein processing; proteolysis; serine-type endopeptidase activity